Possible Homo sapiens genes, matched automatically to the figure's text: ABCC2, KLHL1, SYCE1L, ALOX15, PLA2G6, CXCL8

Caption: Model of inflammatory response to EAEC. Adherence of EAEC to the apical site of the epithelium and possibly other contributing factors triggers activating of PKC-δ which upon translocation to the host cell membrane participates in activation of iPLA2. Upon activation, iPLA2 then facilitates release of arachidonic acid from the membrane to the cytosol from where it is metabolized into HXA3 through the 12/15-LOX pathway. The signal transduction cascade culminates in MRP2-facilitated apical release of HXA3 which forms a chemotactic gradient causing migration of IL-8-recruited PMNs across the epithelium to the site of infection.
Paper: Enteroaggregative Escherichia coli Promotes Transepithelial Migration of Neutrophils Through a Conserved 12-Lipoxygenase Pathway. Erik J. Boll, et al. Cell Microbiol. ;14(1):120-132. PMC4089036, F8
Pathway figure: Model of inflammatory response to EAEC
